Candidate Homo sapiens genes, from OCR of the figure and alias matching: TLR4, TIRAP, MYD88, IRAK4, TLR2

Caption: Sulforaphane inhibited inflammation via the TLR2, TLR4/MyD88 pathway in macrophage. AP1, activator protein 1; ERK 1/2, extracellular signal regulated kinase 1/2; JUK, c‐jun N‐terminal kinase; IKK, IκB kinase; IRAK, interleukin‐1 receptor‐associated kinases; TAK1, transforming growth factor beta‐activated kinase 1.
Paper: Sulforaphane suppresses lipopolysaccharide‐ and Pam3CysSerLys4‐mediated inflammation in chronic obstructive pulmonary disease via toll‐like receptors. Xiaoli Zeng, et al. FEBS Open Bio. 2021 May;11(5):1313-1321. PMC8091816, F4
Pathway figure: Sulforaphane suppresses lipopolysaccharide‐ and Pam3CysSerLys4‐mediated inflammation in chronic obstructive pulmonary disease via toll‐like receptors
